Reaction: Dopamine + 3,4-Dihydroxyphenylacetaldehyde <-> H2O + (S)-Norlaudanosoline (SABIO-RK)
Pathways: Biosynthesis of secondary metabolites; Isoquinoline alkaloid biosynthesis
KEGG Reaction: R04084